EC 7.2.2.10: P-type Ca2+ transporter (BRENDA) (part 6 of 7)
Reaction: ATP + H2O + Ca2+[side 1] = ADP + phosphate + Ca2+[side 2]

Korajoki, H.; Vornanen, M. Temperature dependence of sarco(endo)plasmic reticulum Ca2+ ATPase expression in fish hearts (2013), J. Comp. Physiol. B, 183, 467-476.
Organisms: Carassius carassius, Lota lota
Protein: crucian carp [Carassius carassius]; burbot [Lota lota]
Natural substrates and products: ATP + H2O + Ca2+[side 1] -> ADP + phosphate + Ca2+[side 2] [Carassius carassius, Lota lota]
Expression: thermal acclimation does not affect SERCA protein expression [Carassius carassius]; up-regulated (expression of SERCA proteins is about 4times higher in the heart of cold-acclimated burbot than warm-acclimated burbot) [Lota lota]
Localisation: endoplasmic reticulum [Carassius carassius, Lota lota]; sarcoplasmic reticulum [Carassius carassius, Lota lota]
Source tissue: heart [Carassius carassius, Lota lota]
Subunits: x * 110000, SDS-PAGE [Lota lota]; x * 110000, one of two isoforms, SDS-PAGE [Carassius carassius]; x * 93000, one of two isoforms, SDS-PAGE [Carassius carassius]
Molecular weight: 93000 Da (x * 93000, one of two isoforms, SDS-PAGE) [Carassius carassius]; 110000 Da (x * 110000, SDS-PAGE) [Lota lota]; 110000 Da (x * 110000, one of two isoforms, SDS-PAGE) [Carassius carassius]
Names used: sarco(endo)plasmic reticulum Ca2+ ATPase [Carassius carassius, Lota lota]; SERCA2 [Carassius carassius, Lota lota]

Wang, X.; Li, Y.; Xie, K.; Yi, Q.; Chen, Q.; Wang, X.; Shen, H.; Xia, Q.; Zhao, P. Ca2+ and endoplasmic reticulum Ca2+-ATPase regulate the formation of silk fibers with favorable mechanical properties (2015), J. Insect Physiol., 73, 53-59.
Organisms: Bombyx mori
Natural substrates and products: ATP + H2O + Ca2+[side 1] -> ADP + phosphate + Ca2+[side 2]
Inhibitors (-): thapsigargin
Function: malfunction (after injection of thapsigargin to block enzyme activity, silkworms show a silk-spinning deficiency (30% of silkworms cannot spin normally and another 25% constructes abnormal cocoons) and their cocoons have higher calcium content compared to that of controls); physiological function (the enzyme has a key function in calcium transportation in anterior silk gland that is related to maintaining a suitable ionic environment. This ionic environment with a proper Ca2+ concentration is crucial for the formation of silk fibers with favorable mechanical performances)
Localisation: sarcoplasmic reticulum
Source tissue: silk gland
Cloning: expressed in Escherichia coli BL21(DE3) cells
Names used: sarcoplasmic reticulum Ca2+-ATPase; SERCA

Viskupicova, J.; Majekova, M.; Horakova, L. Inhibition of the sarco/endoplasmic reticulum Ca2+-ATPase (SERCA1) by rutin derivatives (2015), J. Muscle Res. Cell Motil., 36, 183-194.
Organisms: Oryctolagus cuniculus
Protein: ATP2A1 (P04191)
Natural substrates and products: ATP + H2O + Ca2+[side 1] -> ADP + phosphate + Ca2+[side 2]
Inhibitors (-): rutin; rutin 4'''-O-arachidonate; rutin 4'''-O-erucate; rutin 4'''-O-linoleate; rutin 4'''-O-linolenate; rutin 4'''-O-oleate; rutin 4'''-O-stearate; rutin palmitate
IC50: 0.023 mM for rutin 4'''-O-arachidonate (at 37°C and pH 7.4); 0.025 mM for rutin 4'''-O-linoleate (at 37°C and pH 7.4); 0.035 mM for rutin 4'''-O-stearate (at 37°C and pH 7.4); 0.05 mM for rutin 4'''-O-oleate (at 37°C and pH 7.4); 0.05 mM for rutin 4'''-O-erucate (at 37°C and pH 7.4); 0.062 mM for rutin 4'''-O-linolenate (at 37°C and pH 7.4); 0.064 mM for rutin palmitate (at 37°C and pH 7.4)
Localisation: endoplasmic reticulum; sarcoplasmic reticulum
Source tissue: skeletal muscle
Names used: sarcoplasmic reticulum calcium-dependent adenosine triphosphatase; sarcoplasmic/endoplasmic reticulum Ca2+-ATPase; SERCA1

Kosa, M.; Brinyiczki, K.; van Damme, P.; Goemans, N.; Hancsak, K.; Mendler, L.; Zador, E. The neonatal sarcoplasmic reticulum Ca2+-ATPase gives a clue to development and pathology in human muscles (2015), J. Muscle Res. Cell Motil., 36, 195-203.
Organisms: Homo sapiens
Natural substrates and products: ATP + H2O + Ca2+[side 1] -> ADP + phosphate + Ca2+[side 2]
Inhibitors (-): sarcolipin
Localisation: sarcoplasmic reticulum
Source tissue: muscle (isoform SERCA1b is only expressed in prematured infant leg and arm muscles. It is replaced by isoform SERCA1a in more matured neonatal muscles and is completely absent in human foetal and neonatal diaphragm. Only isoform SERCA1a and not SERCA1is detected in muscles of 7-12 years old boys with Duchenne. In adult patients with myotonic dystrophy type 2 the SERCA1b isoform dominates over SERCA1a)
Names used: sarcoplasmic reticulum Ca2+-ATPase; SERCA1b

Sacchetto, R.; Bertipaglia, I.; Giannetti, S.; Cendron, L.; Mascarello, F.; Damiani, E.; Carafoli, E.; Zanotti, G. Crystal structure of sarcoplasmic reticulum Ca2+-ATPase (SERCA) from bovine muscle (2012), J. Struct. Biol., 178, 38-44.
Organisms: Bos taurus, Oryctolagus cuniculus
Protein: ATP2A1 (Q0VCY0) [Bos taurus]
Natural substrates and products: ATP + H2O + 2 Ca2+[cytoplasm side] -> ADP + phosphate + 2 Ca2+[lumen side] [Oryctolagus cuniculus, Bos taurus]
Specific activity: 6.5 µmol/min/mg (at pH 7.2 and 37°C) [Bos taurus]; 10.06 µmol/min/mg (at pH 7.2 and 37°C) [Oryctolagus cuniculus]
Localisation: sarcoplasmic reticulum [Oryctolagus cuniculus, Bos taurus]
Source tissue: muscle [Oryctolagus cuniculus, Bos taurus]
Post-translational modification: nitrosylation (at Tyr122) [Oryctolagus cuniculus, Bos taurus]
Subunits: x * 110000, isoform SERCA1, SDS-PAGE [Oryctolagus cuniculus, Bos taurus]
Molecular weight: 110000 Da (x * 110000, isoform SERCA1, SDS-PAGE) [Oryctolagus cuniculus, Bos taurus]
Crystal structure: hanging drop vapor diffusion method, using 220 mM sodium acetate, 4% (v/v) tert-butanol, 5 mM 2-mercaptoethanol, 15% (v/v) glycerol, and 6-7% (w/v) PEG 6000 [Oryctolagus cuniculus, Bos taurus]
Names used: sarcoplasmic/endoplasmic reticulum Ca2+-ATPase [Oryctolagus cuniculus, Bos taurus]; SERCA pump [Oryctolagus cuniculus, Bos taurus]; SERCA1 (isoform) [Oryctolagus cuniculus, Bos taurus]

Galva, C.; Virgin, G.K.; Helms, J.B.; Gatto, C. ATP protects against FITC labeling of Solanum lycopersicon and Arabidopsis thaliana Ca2+-ATPase ATP binding domains (2013), Plant Physiol. Biochem., 71, 261-267.
Organisms: Arabidopsis thaliana, Solanum lycopersicum
Natural substrates and products: ATP + H2O + Ca2+[side 1] -> ADP + phosphate + Ca2+[side 2] [Arabidopsis thaliana, Solanum lycopersicum]
Localisation: endoplasmic reticulum [Arabidopsis thaliana]; plasma membrane [Solanum lycopersicum]; tonoplast [Solanum lycopersicum]
Subunits: x * 72000, SDS-PAGE [Arabidopsis thaliana, Solanum lycopersicum]
Molecular weight: 72000 Da (x * 72000, SDS-PAGE) [Arabidopsis thaliana, Solanum lycopersicum]
Cloning: expressed in Escherichia coli BL21-DE3 pLysS cells [Arabidopsis thaliana, Solanum lycopersicum]
Purification: glutathione affinity column chromatography [Arabidopsis thaliana, Solanum lycopersicum]
Names used: ACA2 [Arabidopsis thaliana]; Ca2+-ATPase [Arabidopsis thaliana, Solanum lycopersicum]; LCA [Solanum lycopersicum]

Boczek, T.; Lisek, M.; Ferenc, B.; Kowalski, A.; Stepinski, D.; Wiktorska, M.; Zylinska, L. Plasma membrane Ca2+-ATPase isoforms composition regulates cellular pH homeostasis in differentiating PC12 cells in a manner dependent on cytosolic Ca2+ elevations (2014), PLoS ONE, 9, e102352.
Organisms: Homo sapiens
Natural substrates and products: ATP + H2O + Ca2+[side 1] -> ADP + phosphate + Ca2+[side 2]
Function: malfunction (isoform PMCA2 or PMCA3 knock-down delays Ca2+ clearance and partially attenuates cellular acidification during KCl-stimulated Ca2+ influx); physiological function (isoforms PMCA2 and PMCA3 are mainly responsible for transport of protons to the intracellular milieu and the regulation of cellular pH)
Localisation: plasma membrane
Cloning: expressed in PC-12 cells
Names used: plasma membrane Ca2+-ATPase; PMCA

Krylova, V.; Andreev, I.M.; Zartdinova, R.; Izmailov, S.F. Biochemical characteristics of the Ca2+ pumping ATPase in the peribacteroid membrane from broad bean root nodules (2013), Protoplasma, 250, 531-538.
Organisms: uncultured bacterium
Protein: from Vicia faba root nodules
Natural substrates and products: ATP + H2O + Ca2+[side 1] -> ADP + phosphate + Ca2+[side 2] (best substrate)
Substrates and products: CTP + H2O + Ca2+[side 1] -> CDP + phosphate + Ca2+[side 2] (best substrate); GTP + H2O + Ca2+[side 1] -> GDP + phosphate + Ca2+[side 2] (best substrate); ITP + H2O + Ca2+[side 1] -> IDP + phosphate + Ca2+[side 2] (best substrate); UTP + H2O + Ca2+[side 1] -> UDP + phosphate + Ca2+[side 2] (best substrate)
Metals and ions: Mg2+ (required)
Activators (+): Calmodulin
Inhibitors (-): erythrosin B; orthovanadate
KM: 0.1 mM for ATP (in the presence of 5 mM Mg2+, at pH 7.2 and 37°C)
Localisation: plasma membrane
pH optimum: 7
Names used: Ca2+ pumping ATPase

Niggli, V.; Carafoli, E. The plasma membrane Ca2+ ATPase Purification by calmodulin affinity chromatography, and reconstitution of the purified protein (2016), Methods Mol. Biol., 1377, 57-70 .
Organisms: Homo sapiens
Natural substrates and products: ATP + H2O + Ca2+[side 1] -> ADP + phosphate + Ca2+[side 2]
Activators (+): Calmodulin
Localisation: plasma membrane
Source tissue: erythrocyte
Storage: 4°C, purified enzyme in the detergent-solubilized form, several days, rapid loss of activity; 4°C, purified enzyme in the reconstituted form, several days, little loss of activity
Names used: plasma membrane Ca2+ ATPase

Marechal, X.; De Mendonca, R.; Miras, R.; Revilloud, J.; Catty, P. Functional characterization of the Ca2+-ATPase SMA1 from Schistosoma mansoni (2018), Biochem. J., 475, 289-303 .
Organisms: Schistosoma mansoni
Natural substrates and products: ATP + H2O + Ca2+[side 1] -> ADP + phosphate + Ca2+[side 2]
Inhibitors (-): cyclopiazonic acid; thapsigargin
Ki: 0.0263 mM for thapsigargin (at pH 7.0 and 25°C)
Post-translational modification: phosphoprotein
Variants: D354A (the mutant enzyme is not getting phosphorylated)
Subunits: x * 112594, calculated from amino acid sequence
Cloning: expressed in Saccharomyces cerevisiae strain YPH 500
Names used: Ca2+-ATPase; SMA1

Saffioti, N.A.; de Sautu, M.; Ferreira-Gomes, M.S.; Rossi, R.C.; Berlin, J.; Rossi, J.P.F.C.; Mangialavori, I.C. E2P-like states of plasma membrane Ca2+-ATPase characterization of vanadate and fluoride-stabilized phosphoenzyme analogues (2019), Biochim. Biophys. Acta Biomembr., 1861, 366-379 .
Organisms: Homo sapiens
Natural substrates and products: ATP + H2O + Ca2+[side 1] -> ADP + phosphate + Ca2+[side 2]
Metals and ions: Ca2+ (0.1 mM used in assay conditions); K+ (120 mM used in assay conditions); Mg2+ (4 mM used in assay conditions)
Inhibitors (-): aluminium fluoride (the inhibition by aluminium fluoride is dependend on Mg2+ concentration); beryllium fluoride (the inhibition by beryllium fluoride is dependend on Mg2+ concentration); magnesium fluoride (the inhibition by magnesium fluoride is dependend on Mg2+ concentration); Sodium fluoride (the inhibition by magnesium fluoride is dependend on Mg2+ concentration. The enzyme is totally inhibited by NaF at total Mg2+ concentrations higher than 3.5 mM)
Ki: 0.0012 mM for aluminium fluoride (in the presence of 4 mM Mg2+, at pH 7.2 and 37°C); 0.00314 mM for Sodium fluoride (in the presence of 4 mM Mg2+, at pH 7.2 and 37°C); 0.00382 mM for beryllium fluoride (in the presence of 4 mM Mg2+, at pH 7.2 and 37°C)
Localisation: plasma membrane
Source tissue: erythrocyte
Post-translational modification: phosphoprotein
Names used: plasma membrane Ca2+-ATPase; PMCA4 (isoform)

Vargas-Medrano, J.; Sierra-Fonseca, J.; Plenge-Tellechea, L. 1,2-Dichlorobenzene affects the formation of the phosphoenzyme stage during the catalytic cycle of the Ca2+-ATPase from sarcoplasmic reticulum (2016), BMC Biochem., 17, 5-5 .
Organisms: Oryctolagus cuniculus
Natural substrates and products: ATP + H2O + Ca2+[side 1] -> ADP + phosphate + Ca2+[side 2]
Metals and ions: Mg2+ (dependent on)
Activators (+): 1,2-dichlorobenzene (concentrations of 0.05-0.2 mM of 1,2-dichlorobenzene stimulate the hydrolytic activity of the enzyme in a medium-containing Ca2+-ionophore); potassium oxalate (Ca2+ uptake is supported by potassium oxalate)
Inhibitors (-): 1,2-dichlorobenzene (at concentrations of 0.25-0.75 mM, 1,2-dichlorobenzene inhibits the ATP hydrolysis to about 80%. Starting at 0.05 mM, 1,2-dichlorobenzene is able to uncouple the ratio of hydrolysis/Ca2+transporte)
Localisation: sarcoplasmic reticulum
Source tissue: skeletal muscle
Post-translational modification: phosphoprotein
Subunits: x * 110000, SDS-PAGE
Names used: Ca2+-ATPase; SERCA

Tatyanenko, L.V.; Khakina, E.A.; Zhilenkov, A.V.; Troshin, P.A.; Dobrokhotova, O.V.; Pikhteleva, I.Y.; Kotelnikov, A.I. Effects of fullerene derivatives on activity of Ca2+-ATPase of the sarcoplasmic reticulum and cGMP phosphodiesterase (2017), Bull. Exp. Biol. Med., 163, 321-325 .
Organisms: Oryctolagus cuniculus
Natural substrates and products: ATP + H2O + Ca2+[side 1] -> ADP + phosphate + Ca2+[side 2]
Inhibitors (-): polysubstituted fullerene C60-II (noncompetitive and reversible inhibition, complete inhibition at 0.05 mM); polysubstituted fullerene C60-III (complete inhibition at 0.05 mM); polysubstituted fullerene C60-IV (76% inhibition of Ca2+ transport and 91% inhibition of ATP hydrolysis at 0.05 mM); polysubstituted fullerene C60-IX (complete inhibition at 0.05 mM); polysubstituted fullerene C60-V (complete inhibition at 0.05 mM); polysubstituted fullerene C60-VI (63% inhibition of Ca2+ transport and 38% inhibition of ATP hydrolysis at 0.05 mM); polysubstituted fullerene C60-VII (60% inhibition of Ca2+ transport and 38% inhibition of ATP hydrolysis at 0.05 mM); polysubstituted fullerene C60-VIII (82% inhibition of Ca2+ transport and 67% inhibition of ATP hydrolysis at 0.05 mM); polysubstituted fullerene C60-X (complete inhibition at 0.05 mM); polysubstituted fullerene C60-XI (complete inhibition at 0.05 mM)
Ki: 0.0023 mM for polysubstituted fullerene C60-II (pH and temperature not specified in the publication)
Localisation: sarcoplasmic reticulum
Source tissue: muscle
Names used: Ca2+-ATPase; sarcoplasmic reticulum Ca2+-ATPase

Zhu, S.; Xu, T.; Luo, Y.; Zhang, Y.; Xuan, H.; Ma, Y.; Pan, D.; Li, D.; Zhu, H. Luteolin enhances sarcoplasmic reticulum Ca2+-ATPase activity through p38 MAPK signaling thus improving rat cardiac function after ischemia/reperfusion (2017), Cell. Physiol. Biochem., 41, 999-1010 .
Organisms: Rattus norvegicus
Natural substrates and products: ATP + H2O + Ca2+[side 1] -> ADP + phosphate + Ca2+[side 2]
Activators (+): luteolin
Inhibitors (-): phospholamban
Function: physiological function (luteolin enhances sarcoplasmic reticulum Ca2+-ATPase activity to improve systolic/diastolic function during ischemia/reperfusion in rat hearts and cardiomyocytes by attenuating the inhibitive effects of the p38 pathway on phospholamban)
Localisation: sarcoplasmic reticulum
Source tissue: cardiomyocyte cell line; heart
Subunits: x * 114000, SDS-PAGE
Names used: sarcoplasmic reticulum Ca2+-ATPase; SERCA2a

Hong, C.; Lee, H.; Choi, N.; Jung, S.; Vo, M.; Hoang, M.; Kim, H.; Lee, J. Sarcoplasmic reticulum Ca2+ ATPase 2 (SERCA2) reduces the migratory capacity of CCL21-treated monocyte-derived dendritic cells (2016), Exp. Mol. Med., 48, e253 .
Organisms: Homo sapiens
Natural substrates and products: ATP + H2O + Ca2+[side 1] -> ADP + phosphate + Ca2+[side 2]
Inhibitors (-): cyclopiazonic acid (specific inhibitor); phospholamban
Function: physiological function (the enzyme contributes to the migration of lymphoid chemokine CCL21-activated dendritic cells as an important feature of the adaptive immune response)
Expression: down-regulated (CCL21 inhibits enzyme expression through phospholipase C and protein kinase C); CCL21 does not affect the mRNA levels of the enzyme; up-regulated (enzyme protein expression is up-regulated after 30 min in CCL21-treated dendritic cells)
Localisation: sarcoplasmic reticulum
Source tissue: dendritic cell
Names used: sarcoplasmic reticulum Ca2+ ATPase 2; SERCA2

Yonekura, S.; Toyoshima, C. Mn2+ transport by Ca2+-ATPase of sarcoplasmic reticulum (2016), FEBS Lett., 590, 2086-2095 .
Organisms: Oryctolagus cuniculus
Protein: ATP2A1 (P04191)
Natural substrates and products: ATP + H2O + Ca2+[side 1] -> ADP + phosphate + Ca2+[side 2]
Substrates and products: ATP + H2O + Ca2+[side 1] -> ADP + phosphate + Ca2+[side 2]; ATP + H2O + Mn2+[side 1] the enzyme has a much lower affinity for Mn2+ than for Ca2+; products: ADP + phosphate + Mn2+[side 2]
Inhibitors (-): thapsigargin
Localisation: sarcoplasmic reticulum
Source tissue: muscle
Names used: Ca2+-ATPase; SERCA1a

Yuan, C.; Takeda, Y.; Nishida, W.; Kimura, I. Suppressive effect of ATP on the denaturation of sarcoplasmic reticulum (Ca2+)-ATPase from southern bluefin tuna Thunnus maccoyii and its biochemical properties (2016), Fish. Sci., 82, 147-153 .
Organisms: Thunnus maccoyii
Protein: southern bluefin tuna
Natural substrates and products: ATP + H2O + Ca2+[side 1] -> ADP + phosphate + Ca2+[side 2]
Metals and ions: Ca2+ (required)
Inhibitors (-): EGTA
Localisation: sarcoplasmic reticulum
Source tissue: muscle
Subunits: x * 100000, SDS-PAGE
pH optimum: 6.5
pH stability: 5.5 (the enzyme is almost inactivated (about 25% residual activity) by pH 5.5 acid treatment for 2 h at 0°C. The activity is reduced to about 80% at pH 6.0-6.5 for 2 h at 0°C)
Thermal stability: 45 °C (the enzyme is half inactivated when heated at 45°C for 4 min and completely inactivated when heated at 45°C for 15 min)
Stability: denaturation by acid treatment is strongly suppressed by the addition of 2 mM ATP. ATP also shows a strong suppressive effect against denaturation of the enzyme by freezing and heating
Names used: sarcoplasmic reticulum (Ca2+)-ATPase; SR Ca2+-ATPase

Roegner, M.E.; Chen, H.Y.; Watson, R.D. Molecular cloning and characterization of a sarco/endoplasmic reticulum Ca2+ ATPase (SERCA) from Y-organs of the blue crab (Callinectes sapidus) (2018), Gene, 673, 12-21 .
Organisms: Callinectes sapidus
Protein: A0A2Z4I2U3 (blue crab)
Natural substrates and products: ATP + H2O + Ca2+[side 1] -> ADP + phosphate + Ca2+[side 2]
Function: physiological function (the enzyme maintains Ca2+ homeostasis in molting glands/Y-organs of Callinectes sapidus)
Localisation: endoplasmic reticulum; sarcoplasmic reticulum
Source tissue: gill; hepatopancreas; hypodermis; molting gland; muscle; thoracic ganglion; Y-organ
Subunits: x * 111420, calculated from amino acid sequence
Names used: sarco/endoplasmic reticulum Ca2+ ATPase; SERCA

Plenge-Tellechea, F.; Dominguez-Solis, C.A.; Diaz-Sanchez, A.G.; Melendez-Martinez, D.; Vargas-Medrano, J.; Sierra-Fonseca, J.A. Chlorpromazine and dimethyl sulfoxide modulate the catalytic activity of the plasma membrane Ca2+-ATPase from human erythrocyte (2018), J. Bioenerg. Biomembr., 50, 59-69 .
Organisms: Homo sapiens
Natural substrates and products: ATP + H2O + Ca2+[side 1] -> ADP + phosphate + Ca2+[side 2]
Activators (+): Calmodulin (177% activity in the presence of 0.002 mg/ml calmodulin); Trypsin
Inhibitors (-): chlorpromazine (non-competitive inhibition, complete inhibition at 1 mM); dimethyl sulfoxide
IC50: 0.085 mM for chlorpromazine (trypsin-activated enzyme, at pH 7.2 and 25°C); 0.15 mM for chlorpromazine (native enzyme in the presence of 0.002 mg/ml calmodulin, at pH 7.2 and 25°C); 0.42 mM for chlorpromazine (native enzyme, at pH 7.2 and 25°C)
Localisation: plasma membrane
Source tissue: erythrocyte
Names used: plasma membrane Ca2+-ATPase; PMCA

Astegno, A.; Bonza, M.C.; Vallone, R.; La Verde, V.; D'Onofrio, M.; Luoni, L.; Molesini, B.; Dominici, P. Arabidopsis calmodulin-like protein CML36 is a calcium (Ca2+) sensor that interacts with the plasma membrane Ca2+-ATPase isoform ACA8 and stimulates its activity (2017), J. Biol. Chem., 292, 15049-15061 .
Organisms: Arabidopsis thaliana
Protein: ACA8 (Q9LF79)
Natural substrates and products: ATP + H2O + Ca2+[side 1] -> ADP + phosphate + Ca2+[side 2]
Activators (+): Calmodulin; calmodulin-like 36 (CML36 interacts directly with the regulative N terminus of the Arabidopsis plasma membrane Ca2+-ATPase isoform 8 which stimulates the enzyme activity)
Localisation: plasma membrane
Source tissue: inflorescence (highest expression); leaf (low expression); root; stem
Cloning: expressed in Saccharomyces cerevisiae strain K616
Names used: ACA8 (isoform); plasma membrane Ca2+-ATPase

Yamasaki, K.; Daiho, T.; Danko, S.; Yasuda, S.; Suzuki, H. Nanodisc-based kinetic assays reveal distinct effects of phospholipid headgroups on the phosphoenzyme transition of sarcoplasmic reticulum Ca2+-ATPase (2017), J. Biol. Chem., 292, 20218-20227 .
Organisms: Oryctolagus cuniculus
Protein: ATP2A1 (P04191)
Natural substrates and products: ATP + H2O + Ca2+[side 1] -> ADP + phosphate + Ca2+[side 2]
Localisation: sarcoplasmic reticulum
Source tissue: skeletal muscle
Purification: Reactive Red 120 resin column chromatography
Names used: sarco(endo)plasmic reticulum Ca2+-ATPase; sarcoplasmic reticulum Ca2+-ATPase; SERCA1a; SR Ca2+-ATPase

Groten, C.J.; Rebane, J.T.; Hodgson, H.M.; Chauhan, A.K.; Blohm, G.; Magoski, N.S. Ca2+ removal by the plasma membrane Ca2+-ATPase influences the contribution of mitochondria to activity-dependent Ca2+ dynamics in Aplysia neuroendocrine cells (2016), J. Neurophysiol., 115, 2615-2634 .
Organisms: Aplysia californica
Natural substrates and products: ATP + H2O + Ca2+[side 1] -> ADP + phosphate + Ca2+[side 2]
Metals and ions: Ca2+ (required)
Inhibitors (-): Ca2+; carboxyeosin; DMSO; EGTA
Ki: 0.00005 mM for Ca2+ (pH and temperature not specified in the publication)
Function: metabolism (Ca2+ removal by the enzyme influences the propensity for stimulus-evoked Ca2+-induced Ca2+ release by adjusting the amount of Ca2+ available for mitochondrial Ca2+ uptake)
Localisation: plasma membrane
Source tissue: bag cell neuron; neuroendocrine cell
Names used: plasma membrane Ca2+-ATPase; PMCA

Wang, Y.; Wilson, C.; Cartwright, E.J.; Lei, M. Plasma membrane Ca2+ -ATPase 1 is required for maintaining atrial Ca2+ homeostasis and electrophysiological stability in the mouse (2017), J. Physiol., 595, 7383-7398 .
Organisms: Mus musculus
Natural substrates and products: ATP + H2O + Ca2+[side 1] -> ADP + phosphate + Ca2+[side 2]
Function: malfunction (plasma membrane Ca2+-ATPase 1 deficiency increases susceptibility to atrial tachyarrhythmia in Langendorff-perfused hearts under stress conditions. Enzyme deficiency produces instabilities in membrane potentials and Ca2+ handling in atrial myocytes); physiological function (plasma membrane Ca2+-ATPase 1 is required for maintaining atrial Ca2+ homeostasis and electrophysiological stability in mouse atria under stress conditions)
Localisation: plasma membrane
Source tissue: atrium (atrial monocyte); heart
Names used: plasma membrane Ca2+-ATPase 1; PMCA1

Perez-Gordones, M.C.; Ramirez-Iglesias, J.R.; Cervino, V.; Uzcanga, G.L.; Benaim, G.; Mendoza, M. Evidence of the presence of a calmodulin-sensitive plasma membrane Ca2+-ATPase in Trypanosoma equiperdum (2017), Mol. Biochem. Parasitol., 213, 1-11 .
Organisms: Trypanosoma equiperdum, Trypanosoma equiperdum Ap-N/D1
Protein: A0A1S6KPP9 [Trypanosoma equiperdum, Trypanosoma equiperdum Ap-N/D1]
Natural substrates and products: ATP + H2O + Ca2+[side 1] -> ADP + phosphate + Ca2+[side 2] [Trypanosoma equiperdum, Trypanosoma equiperdum Ap-N/D1]
Metals and ions: Ca2+ (required) [Trypanosoma equiperdum]
Activators (+): Calmodulin [Trypanosoma equiperdum]
Inhibitors (-): Calmidazolium [Trypanosoma equiperdum]; EGTA [Trypanosoma equiperdum]; the enzyme is not significantly inhibited by oligomycin [Trypanosoma equiperdum]; sodium orthovanadate [Trypanosoma equiperdum]
KM: 0.00018 mM for Ca2+[side 1] (in the presence of 0.008 mg/ml calmodulin, at pH 7.2 and 37°C) [Trypanosoma equiperdum]; 0.00035 mM for Ca2+[side 1] (in the absence of calmodulin, at pH 7.2 and 37°C) [Trypanosoma equiperdum]
Localisation: plasma membrane [Trypanosoma equiperdum]
Subunits: x * 120000, SDS-PAGE [Trypanosoma equiperdum]; x * 118900, calculated from amino acid sequence [Trypanosoma equiperdum]
pI: 6.5 (calculated from amino acid sequence) [Trypanosoma equiperdum]
Purification: calmodulin-Sepharose column chromatography [Trypanosoma equiperdum]
Names used: plasma membrane Ca2+-ATPase [Trypanosoma equiperdum]; PMCA [Trypanosoma equiperdum]

Espinoza-Fonseca, L.M. The Ca2+-ATPase pump facilitates bidirectional proton transport across the sarco/endoplasmic reticulum (2017), Mol. Biosyst., 13, 633-637 .
Organisms: Homo sapiens
Natural substrates and products: ATP + H2O + Ca2+[side 1] + H+[side 2] -> ADP + phosphate + Ca2+[side 2] + H+[side 1]
Localisation: endoplasmic reticulum; sarcoplasmic reticulum
Names used: Ca2+-ATPase pump; SERCA; SR Ca2+-ATPase

Guglielmi, V.; Oosterhof, A.; Voermans, N.; Cardani, R.; Molenaar, J.; van Kuppevelt, T.; Meola, G.; van Engelen, B.; Tomelleri, G.; Vattemi, G. Characterization of sarcoplasmic reticulum Ca2+ ATPase pumps in muscle of patients with myotonic dystrophy and with hypothyroid myopathy (2016), Neuromuscul. Disord., 26, 378-385 .
Organisms: Homo sapiens
Natural substrates and products: ATP + H2O + Ca2+[side 1] -> ADP + phosphate + Ca2+[side 2]
Function: malfunction (enzyme function is not altered in muscle of patients with myotonic dystrophy and with hypothyroid myopathy)
Localisation: sarcoplasmic reticulum
Source tissue: muscle
Subunits: x * 110000, SDS-PAGE
Names used: sarcoplasmic reticulum Ca2+ ATPase pump; sarcoplasmic/endoplasmic reticulum Ca2+ ATPase; SERCA1 (isoform); SERCA2 (isoform); SR Ca2+-ATPase

Tan, W.; Liang, T.; Du, Y.P.; Zhai, H. The distribution and species of Ca2+ and subcellular localization of Ca2+ and Ca2+-ATPase in grape leaves of plants treated with fluoroglycofen (2017), Pestic. Biochem. Physiol., 143, 207-213 .
Organisms: Vitis vinifera
Protein: cultivar Chardonnay
Natural substrates and products: ATP + H2O + Ca2+[side 1] -> ADP + phosphate + Ca2+[side 2]
Inhibitors (-): fluoroglycofen (i.e. O-[5-(2-chloro-alpha,alpha,alpha-trifluoro-of-toluene-oxy)-2-nitro-benzoyl]-hydroxyethyl, a high concentration of fluoroglycofen (37.5 g ai ha-1) decreases the enzyme activity in grape leaves)
Function: physiological function (the enzyme removes excess Ca2+ from the cytosol and maintains intracellular Ca homeostasis essential for the living cell)
Source tissue: leaf; mesophyll cell
Names used: Ca2+-ATPase

Peters, A.; Milevskiy, M.; Lee, W.; Curry, M.; Smart, C.; Saunus, J.; Reid, L.; Da Silva, L.; Marcial, D.; Dray, E.; Brown, M.; Lakhani, S.; Roberts-Thomson, S.; Monteith, G. The calcium pump plasma membrane Ca2+-ATPase 2 (PMCA2) regulates breast cancer cell proliferation and sensitivity to doxorubicin (2016), Sci. Rep., 6, 25505 .
Organisms: Homo sapiens
Natural substrates and products: ATP + H2O + Ca2+[side 1] -> ADP + phosphate + Ca2+[side 2]
Function: malfunction (silencing of isoform PMCA2 reduces MDA-MB-231 breast cancer cell proliferation, whereas silencing of the related isoforms PMCA1 and PMCA4 has no effect. PMCA2 silencing also sensitizes MDA-MB-231 cells to doxorubicin); physiological function (plasma membrane Ca2+-ATPase 2 regulates breast cancer cell proliferation and sensitivity to doxorubicin)
Expression: up-regulated (PMCA2 mRNA levels are enriched in basal breast cancer cells)
Localisation: plasma membrane
Source tissue: breast cancer cell; MDA-MB-231 cell
Application: medicine (plasmalemmal Ca2+ pump isoform 2 mRNA levels are a potential tool in identifying poor responders to therapy in women with basal breast cancer)
Names used: plasma membrane Ca2+-ATPase 2; plasmalemmal Ca2+ pump isoform 2; PMCA2

Yoshida, K.; Shiba, K.; Sakamoto, A.; Ikenaga, J.; Matsunaga, S.; Inaba, K.; Yoshida, M. Ca2+ efflux via plasma membrane Ca2+-ATPase mediates chemotaxis in ascidian sperm (2018), Sci. Rep., 8, 16622 .
Organisms: Ciona intestinalis, Ciona intestinalis KH.C8.156
Protein: type A [Ciona intestinalis, Ciona intestinalis KH.C8.156]
Natural substrates and products: ATP + H2O + Ca2+[side 1] -> ADP + phosphate + Ca2+[side 2] [Ciona intestinalis, Ciona intestinalis KH.C8.156]
Activators (+): sperm-activating and attracting factor [Ciona intestinalis]
Inhibitors (-): 5(6)-carboxyeosin diacetate [Ciona intestinalis]; caloxin 2A1 [Ciona intestinalis]
Function: physiological function (the enzyme mediates sperm chemotaxis towards sperm-activating and attracting factor) [Ciona intestinalis]
Localisation: plasma membrane [Ciona intestinalis]
Source tissue: sperm flagellum [Ciona intestinalis]; testis [Ciona intestinalis]
Subunits: x * 130000, SDS-PAGE [Ciona intestinalis]
Cloning: expressed in Sf9 insect cells [Ciona intestinalis]
Names used: Atp2b [Ciona intestinalis]; plasma membrane Ca2+-ATPase [Ciona intestinalis]; PMCA [Ciona intestinalis]

Maeda, T.; Sugiura, R.; Kita, A.; Saito, M.; Deng, L.; He, Y.; Yabin, L.; Fujita, Y.; Takegawa, K.; Shuntoh, H.; Kuno, T. Pmr1, a P-type ATPase, and Pdt1, an Nramp homologue, cooperatively regulate cell morphogenesis in fission yeast the importance of Mn2+ homeostasis (2004), Genes Cells, 9, 71-82 .
Organisms: Saccharomyces cerevisiae, Saccharomyces cerevisiae ATCC 204508
Protein: PMR1 (P13586) [Saccharomyces cerevisiae, Saccharomyces cerevisiae ATCC 204508]
Natural substrates and products: ATP + H2O + Ca2+[side 1] -> ADP + phosphate + Ca2+[side 2] [Saccharomyces cerevisiae, Saccharomyces cerevisiae ATCC 204508]
Cofactors: ATP [Saccharomyces cerevisiae]
Metals and ions: Mg2+ (required) [Saccharomyces cerevisiae]; Mn2+ (Mn2+ induces accumulation of Pmr1 and Pmc1 mRNAs in a calcineurin/Prz1-dependent manner) [Saccharomyces cerevisiae]
Function: malfunction (the pmr1 knockout (DELTApmr1) cells exhibit hypersensitivity to EGTA. The EGTA-hypersensitive phenotype of DELTApmr1 leads to the identification of pdt1+ gene, which encodes an Nramp-related metal transporter. The DELTApmr1 cells show round cell morphology. Although DELTApdt1 cells appear normal in the regular medium, they show round cell morphology similar to that of the DELTApmr1 cells when Mn2+ is removed from the medium. The removal of Mn2+ also exacerbates the round morphology of the DELTApmr1 cells. The DELTApmr1/DELTApdt1 double mutants grow very slowly and shows extremely aberrant cell morphology with round, enlarged and depolarized shape. The addition of Mn2+, but not Ca2+, to the medium completely suppresses the morphological defects, while both Mn2+ and Ca2+ markedly improve the slow growth of the double mutants. Growth of the DELTApmr1/DELTApdt1 double mutants is affected by Mn2+, Ca2+, FK506, and calcineurin overexpression) [Saccharomyces cerevisiae]; physiological function (enzymes Pmr1 and Pdt1 cooperatively regulate cell morphogenesis through the control of Mn2+ homeostasis, and calcineurin functions as a Mn2+ sensor as well as a Mn2+ homeostasis regulator. The pmr1+ gene has strong genetic interactions with pdt1+ gene that encodes the Nramp-related divalent metal transporte. Pmr1 is regulated by the Ca2+/calcineurin/Prz1 pathway) [Saccharomyces cerevisiae]
Expression: up-regulated (addition of Mn2+, as well as Ca2+, to the medium induces pmr1+ gene expression in a calcineurin/Prz1-dependent manner) [Saccharomyces cerevisiae]
Localisation: Golgi apparatus [Saccharomyces cerevisiae]
Variants: construction of a pmr1 knockout (DELTApmr1) cells exhibiting hypersensitivity to EGTA. Overexpression of pdt1+ gene suppresses the EGTA-sensitive growth defects of DELTApmr1 cells. Although DELTApdt1 cells appear normal in the regular medium, they show round cell morphology similar to that of the DELTApmr1 cells when Mn2+ is removed from the medium. The removal of Mn2+ also exacerbates the round morphology of the DELTApmr1 cells. The DELTApmr1/DELTApdt1 double mutants grow very slowly and shows extremely aberrant cell morphology with round, enlarged and depolarized shape. The addition of Mn2+, but not Ca2+, to the medium completely suppresses the morphological defects, while both Mn2+ and Ca2+ markedly improve the slow growth of the double mutants. Growth of the DELTApmr1/DELTApdt1 double mutants is affected by Mn2+, Ca2+, FK506, and calcineurin overexpression [Saccharomyces cerevisiae]
Cloning: the pmr1+ gene has strong genetic interactions with pdt1+ gene that encodes the Nramp-related divalent metal transporter [Saccharomyces cerevisiae]
Names used: see also EC 7.2.2.22 [Saccharomyces cerevisiae]; P-type ATPase [Saccharomyces cerevisiae]; P-type Ca2+/Mn2+-ATPase [Saccharomyces cerevisiae]; PMR1 [Saccharomyces cerevisiae]